SBML model, repository sybila/biodivine-boolean-models: Mapk red1 19 06 2013

Model Generated by GINsim on 21 June 2013 12:42:26 CEST, by removing the following nodes: MEK1_2, PLCG, AP1, GAB1, TGFBR, ATF2, GRB2, MDM2, SOS, ATM, p21, PDK1, p38, TAOK, PPP2CA, BCL2, RSK, JNK, ELK1, SPRY, FOXO3, MTK1, RAS, MYC, RAF, p70, CREB, MAX, JUN, SMAD, MAP3K1_3, DUSP1, PKC, GADD45, FOS, TAK1
Logical model representing MAPK cascades activation following EGFR, FGFR3, TGFBR and DNA damage stimuli. Proliferation, Apoptosis and Growth arrest outputs (in blue) provide a readout of the contributions of the three main MAPK pathways (ERK, p38, JNK) to cell fate decision. Input signals are emphasised in pink, whereas the reference MAPK are emphasised in lila.


Species
- EGFR_stimulus: levels 0-1; fixed
- FGFR3_stimulus: levels 0-1; fixed
- TGFBR_stimulus: levels 0-1; fixed
- DNA_damage: levels 0-1; fixed
- Apoptosis: levels 0-1
- Growth_Arrest: levels 0-1
- Proliferation: levels 0-1
- ERK: levels 0-1
- p53: levels 0-1
- EGFR: levels 0-1
- FGFR3: levels 0-1
- FRS2: levels 0-1
- PI3K: levels 0-1
- AKT: levels 0-1
- MSK: levels 0-1
- p14: levels 0-1
- PTEN: levels 0-1

Logical rules
- Apoptosis: level 1 if TGFBR_stimulus = 0 and DNA_damage = 0 and ERK = 0 and p53 = 1 and EGFR = 0 and FGFR3 = 0 and FRS2 = 0 and AKT = 0 and MSK = 0 or TGFBR_stimulus = 0 and DNA_damage = 0 and ERK = 0 and p53 = 1 and EGFR = 0 and FGFR3 = 0 and FRS2 = 1 and AKT = 0 or TGFBR_stimulus = 0 and DNA_damage = 0 and ERK = 0 and p53 = 1 and EGFR = 0 and FGFR3 = 1 and AKT = 0 or TGFBR_stimulus = 0 and DNA_damage = 0 and ERK = 0 and p53 = 1 and EGFR = 1 and AKT = 0 or TGFBR_stimulus = 0 and DNA_damage = 1 and ERK = 0 and p53 = 1 and AKT = 0 or TGFBR_stimulus = 1 and ERK = 0 and p53 = 1 and AKT = 0; otherwise 0
   inputs: TGFBR_stimulus (activates), DNA_damage (activates), ERK (inhibits), p53 (activates), EGFR (activates), FGFR3 (activates), FRS2 (activates), AKT (inhibits), MSK (inhibits)
- Growth_Arrest: level 1 if p53 = 1 and AKT = 0; otherwise 0
   inputs: p53 (activates), AKT (inhibits)
- Proliferation: level 1 if TGFBR_stimulus = 0 and DNA_damage = 0 and ERK = 1 and PI3K = 1 and AKT = 1 and MSK = 1 or TGFBR_stimulus = 0 and DNA_damage = 1 and ERK = 1 and p53 = 0 and EGFR = 0 and FGFR3 = 0 and PI3K = 1 and AKT = 1 and MSK = 1 or TGFBR_stimulus = 0 and DNA_damage = 1 and ERK = 1 and p53 = 0 and EGFR = 0 and FGFR3 = 1 and PI3K = 1 and MSK = 1 or TGFBR_stimulus = 0 and DNA_damage = 1 and ERK = 1 and p53 = 0 and EGFR = 1 and PI3K = 1 and MSK = 1 or TGFBR_stimulus = 0 and DNA_damage = 1 and ERK = 1 and p53 = 1 and PI3K = 1 and AKT = 1 and MSK = 1 or TGFBR_stimulus = 1 and ERK = 1 and p53 = 0 and PI3K = 1 and MSK = 1 or TGFBR_stimulus = 1 and ERK = 1 and p53 = 1 and PI3K = 1 and AKT = 1 and MSK = 1; otherwise 0
   inputs: TGFBR_stimulus (activates), DNA_damage (activates), ERK (activates), p53 (inhibits), EGFR (activates), FGFR3 (activates), PI3K (activates), AKT (activates), MSK (activates)
- ERK: level 1 if TGFBR_stimulus = 0 and DNA_damage = 0 and ERK = 0 and p53 = 0 and EGFR = 0 and FGFR3 = 0 and FRS2 = 1 and MSK = 1 or TGFBR_stimulus = 0 and DNA_damage = 0 and ERK = 0 and p53 = 0 and EGFR = 0 and FGFR3 = 1 and MSK = 1 or TGFBR_stimulus = 0 and DNA_damage = 0 and ERK = 0 and p53 = 0 and EGFR = 1 and MSK = 1 or TGFBR_stimulus = 0 and DNA_damage = 0 and ERK = 1 and p53 = 0 and EGFR = 0 and FGFR3 = 1 and MSK = 1 or TGFBR_stimulus = 0 and DNA_damage = 0 and ERK = 1 and p53 = 0 and EGFR = 1 and MSK = 1; otherwise 0
   inputs: TGFBR_stimulus (inhibits), DNA_damage (inhibits), ERK (inhibits), p53 (inhibits), EGFR (activates), FGFR3 (activates), FRS2 (activates), MSK (activates)
- p53: level 1 if TGFBR_stimulus = 0 and DNA_damage = 0 and ERK = 0 and p53 = 0 and EGFR = 0 and FGFR3 = 0 and FRS2 = 1 and AKT = 0 and MSK = 0 or TGFBR_stimulus = 0 and DNA_damage = 0 and ERK = 0 and p53 = 0 and EGFR = 0 and FGFR3 = 0 and FRS2 = 1 and AKT = 1 and MSK = 0 and p14 = 1 or TGFBR_stimulus = 0 and DNA_damage = 0 and ERK = 0 and p53 = 0 and EGFR = 0 and FGFR3 = 1 and AKT = 0 and MSK = 0 or TGFBR_stimulus = 0 and DNA_damage = 0 and ERK = 0 and p53 = 0 and EGFR = 0 and FGFR3 = 1 and AKT = 1 and MSK = 0 and p14 = 1 or TGFBR_stimulus = 0 and DNA_damage = 0 and ERK = 0 and p53 = 0 and EGFR = 1 and AKT = 0 and MSK = 0 or TGFBR_stimulus = 0 and DNA_damage = 0 and ERK = 0 and p53 = 0 and EGFR = 1 and AKT = 1 and MSK = 0 and p14 = 1 or TGFBR_stimulus = 0 and DNA_damage = 0 and ERK = 0 and p53 = 1 and EGFR = 0 and FGFR3 = 0 and FRS2 = 0 and MSK = 0 and p14 = 1 or TGFBR_stimulus = 0 and DNA_damage = 0 and ERK = 0 and p53 = 1 and EGFR = 0 and FGFR3 = 0 and FRS2 = 1 and p14 = 1 or TGFBR_stimulus = 0 and DNA_damage = 0 and ERK = 0 and p53 = 1 and EGFR = 0 and FGFR3 = 1 and p14 = 1 or TGFBR_stimulus = 0 and DNA_damage = 0 and ERK = 0 and p53 = 1 and EGFR = 1 and p14 = 1 or TGFBR_stimulus = 0 and DNA_damage = 0 and ERK = 1 and p53 = 0 and EGFR = 0 and FGFR3 = 1 and AKT = 0 and MSK = 0 or TGFBR_stimulus = 0 and DNA_damage = 0 and ERK = 1 and p53 = 0 and EGFR = 0 and FGFR3 = 1 and AKT = 1 and MSK = 0 and p14 = 1 or TGFBR_stimulus = 0 and DNA_damage = 0 and ERK = 1 and p53 = 0 and EGFR = 1 and AKT = 0 and MSK = 0 or TGFBR_stimulus = 0 and DNA_damage = 0 and ERK = 1 and p53 = 0 and EGFR = 1 and AKT = 1 and MSK = 0 and p14 = 1 or TGFBR_stimulus = 0 and DNA_damage = 0 and ERK = 1 and p53 = 1 and EGFR = 0 and FGFR3 = 0 and MSK = 0 and p14 = 1 or TGFBR_stimulus = 0 and DNA_damage = 0 and ERK = 1 and p53 = 1 and EGFR = 0 and FGFR3 = 1 and p14 = 1 or TGFBR_stimulus = 0 and DNA_damage = 0 and ERK = 1 and p53 = 1 and EGFR = 1 and p14 = 1 or TGFBR_stimulus = 0 and DNA_damage = 1 and ERK = 0 and p53 = 0 and EGFR = 0 and FGFR3 = 0 and FRS2 = 0 and AKT = 0 or TGFBR_stimulus = 0 and DNA_damage = 1 and ERK = 0 and p53 = 0 and EGFR = 0 and FGFR3 = 0 and FRS2 = 0 and AKT = 1 and MSK = 0 or TGFBR_stimulus = 0 and DNA_damage = 1 and ERK = 0 and p53 = 0 and EGFR = 0 and FGFR3 = 0 and FRS2 = 0 and AKT = 1 and MSK = 1 and p14 = 1 or TGFBR_stimulus = 0 and DNA_damage = 1 and ERK = 0 and p53 = 0 and EGFR = 0 and FGFR3 = 0 and FRS2 = 1 or TGFBR_stimulus = 0 and DNA_damage = 1 and ERK = 0 and p53 = 0 and EGFR = 0 and FGFR3 = 1 or TGFBR_stimulus = 0 and DNA_damage = 1 and ERK = 0 and p53 = 0 and EGFR = 1 or TGFBR_stimulus = 0 and DNA_damage = 1 and ERK = 0 and p53 = 1 or TGFBR_stimulus = 0 and DNA_damage = 1 and ERK = 1 and p53 = 0 and EGFR = 0 and FGFR3 = 0 and AKT = 0 or TGFBR_stimulus = 0 and DNA_damage = 1 and ERK = 1 and p53 = 0 and EGFR = 0 and FGFR3 = 0 and AKT = 1 and MSK = 0 or TGFBR_stimulus = 0 and DNA_damage = 1 and ERK = 1 and p53 = 0 and EGFR = 0 and FGFR3 = 0 and AKT = 1 and MSK = 1 and p14 = 1 or TGFBR_stimulus = 0 and DNA_damage = 1 and ERK = 1 and p53 = 0 and EGFR = 0 and FGFR3 = 1 or TGFBR_stimulus = 0 and DNA_damage = 1 and ERK = 1 and p53 = 0 and EGFR = 1 or TGFBR_stimulus = 0 and DNA_damage = 1 and ERK = 1 and p53 = 1 or TGFBR_stimulus = 1 and DNA_damage = 0 and p53 = 0 and AKT = 0 or TGFBR_stimulus = 1 and DNA_damage = 0 and p53 = 0 and AKT = 1 and p14 = 1 or TGFBR_stimulus = 1 and DNA_damage = 0 and p53 = 1 and p14 = 1 or TGFBR_stimulus = 1 and DNA_damage = 1; otherwise 0
   inputs: TGFBR_stimulus (activates), DNA_damage (activates), ERK (inhibits), p53 (dual effect), EGFR (activates), FGFR3 (activates), FRS2 (activates), AKT (inhibits), MSK (inhibits), p14 (activates)
- EGFR: level 1 if EGFR_stimulus = 0 and TGFBR_stimulus = 0 and ERK = 1 and EGFR = 0 and FGFR3 = 0 and FRS2 = 0 or EGFR_stimulus = 1 and TGFBR_stimulus = 0 and EGFR = 0 and FGFR3 = 0 and FRS2 = 0; otherwise 0
   inputs: EGFR_stimulus (activates), TGFBR_stimulus (inhibits), ERK (activates), EGFR (inhibits), FGFR3 (inhibits), FRS2 (inhibits)
- FGFR3: level 1 if FGFR3_stimulus = 1 and TGFBR_stimulus = 0 and EGFR = 0 and FGFR3 = 0 and FRS2 = 0; otherwise 0
   inputs: FGFR3_stimulus (activates), TGFBR_stimulus (inhibits), EGFR (inhibits), FGFR3 (inhibits), FRS2 (inhibits)
- FRS2: level 1 if TGFBR_stimulus = 0 and ERK = 0 and EGFR = 0 and FGFR3 = 1 and FRS2 = 0; otherwise 0
   inputs: TGFBR_stimulus (inhibits), ERK (inhibits), EGFR (inhibits), FGFR3 (activates), FRS2 (inhibits)
- PI3K: level 1 if TGFBR_stimulus = 0 and EGFR = 0 and FRS2 = 0 and PI3K = 1 or TGFBR_stimulus = 0 and EGFR = 0 and FRS2 = 1 or TGFBR_stimulus = 0 and EGFR = 1 or TGFBR_stimulus = 1; otherwise 0
   inputs: TGFBR_stimulus (activates), EGFR (activates), FRS2 (activates), PI3K (activates)
- AKT: level 1 if PI3K = 1 and PTEN = 0; otherwise 0
   inputs: PI3K (activates), PTEN (inhibits)
- MSK: level 1 if TGFBR_stimulus = 0 and DNA_damage = 0 and ERK = 0 and p53 = 0 and EGFR = 0 and FGFR3 = 0 and FRS2 = 1 and MSK = 0 or TGFBR_stimulus = 0 and DNA_damage = 0 and ERK = 0 and p53 = 0 and EGFR = 0 and FGFR3 = 1 and MSK = 0 or TGFBR_stimulus = 0 and DNA_damage = 0 and ERK = 0 and p53 = 0 and EGFR = 1 and MSK = 0 or TGFBR_stimulus = 0 and DNA_damage = 0 and ERK = 0 and p53 = 1 and EGFR = 0 and FGFR3 = 0 and FRS2 = 0 and MSK = 0 or TGFBR_stimulus = 0 and DNA_damage = 0 and ERK = 0 and p53 = 1 and EGFR = 0 and FGFR3 = 0 and FRS2 = 1 or TGFBR_stimulus = 0 and DNA_damage = 0 and ERK = 0 and p53 = 1 and EGFR = 0 and FGFR3 = 1 or TGFBR_stimulus = 0 and DNA_damage = 0 and ERK = 0 and p53 = 1 and EGFR = 1 or TGFBR_stimulus = 0 and DNA_damage = 0 and ERK = 1 or TGFBR_stimulus = 0 and DNA_damage = 1 and ERK = 0 and p53 = 0 and EGFR = 0 and FGFR3 = 0 and FRS2 = 0 and MSK = 0 or TGFBR_stimulus = 0 and DNA_damage = 1 and ERK = 0 and p53 = 0 and EGFR = 0 and FGFR3 = 0 and FRS2 = 1 or TGFBR_stimulus = 0 and DNA_damage = 1 and ERK = 0 and p53 = 0 and EGFR = 0 and FGFR3 = 1 or TGFBR_stimulus = 0 and DNA_damage = 1 and ERK = 0 and p53 = 0 and EGFR = 1 or TGFBR_stimulus = 0 and DNA_damage = 1 and ERK = 0 and p53 = 1 or TGFBR_stimulus = 0 and DNA_damage = 1 and ERK = 1 or TGFBR_stimulus = 1; otherwise 0
   inputs: TGFBR_stimulus (activates), DNA_damage (activates), ERK (activates), p53 (activates), EGFR (activates), FGFR3 (activates), FRS2 (activates), MSK (inhibits)
- p14: level 1 if TGFBR_stimulus = 0 and DNA_damage = 0 and ERK = 0 and p53 = 0 and AKT = 1 and MSK = 1 or TGFBR_stimulus = 0 and DNA_damage = 0 and ERK = 0 and p53 = 1 and EGFR = 0 and FGFR3 = 0 and FRS2 = 0 and AKT = 1 and MSK = 1 or TGFBR_stimulus = 0 and DNA_damage = 0 and ERK = 0 and p53 = 1 and EGFR = 0 and FGFR3 = 0 and FRS2 = 1 and MSK = 1 or TGFBR_stimulus = 0 and DNA_damage = 0 and ERK = 0 and p53 = 1 and EGFR = 0 and FGFR3 = 1 and MSK = 1 or TGFBR_stimulus = 0 and DNA_damage = 0 and ERK = 0 and p53 = 1 and EGFR = 1 and MSK = 1 or TGFBR_stimulus = 0 and DNA_damage = 0 and ERK = 1 and p53 = 0 and AKT = 1 and MSK = 1 or TGFBR_stimulus = 0 and DNA_damage = 0 and ERK = 1 and p53 = 1 and EGFR = 0 and FGFR3 = 0 and AKT = 1 and MSK = 1 or TGFBR_stimulus = 0 and DNA_damage = 0 and ERK = 1 and p53 = 1 and EGFR = 0 and FGFR3 = 1 and MSK = 1 or TGFBR_stimulus = 0 and DNA_damage = 0 and ERK = 1 and p53 = 1 and EGFR = 1 and MSK = 1 or TGFBR_stimulus = 0 and DNA_damage = 1 and ERK = 0 and p53 = 0 and EGFR = 0 and FGFR3 = 0 and FRS2 = 0 and AKT = 1 and MSK = 1 or TGFBR_stimulus = 0 and DNA_damage = 1 and ERK = 0 and p53 = 0 and EGFR = 0 and FGFR3 = 0 and FRS2 = 1 and MSK = 1 or TGFBR_stimulus = 0 and DNA_damage = 1 and ERK = 0 and p53 = 0 and EGFR = 0 and FGFR3 = 1 and MSK = 1 or TGFBR_stimulus = 0 and DNA_damage = 1 and ERK = 0 and p53 = 0 and EGFR = 1 and MSK = 1 or TGFBR_stimulus = 0 and DNA_damage = 1 and ERK = 0 and p53 = 1 and MSK = 1 or TGFBR_stimulus = 0 and DNA_damage = 1 and ERK = 1 and p53 = 0 and EGFR = 0 and FGFR3 = 0 and AKT = 1 and MSK = 1 or TGFBR_stimulus = 0 and DNA_damage = 1 and ERK = 1 and p53 = 0 and EGFR = 0 and FGFR3 = 1 and MSK = 1 or TGFBR_stimulus = 0 and DNA_damage = 1 and ERK = 1 and p53 = 0 and EGFR = 1 and MSK = 1 or TGFBR_stimulus = 0 and DNA_damage = 1 and ERK = 1 and p53 = 1 and MSK = 1 or TGFBR_stimulus = 1 and MSK = 1; otherwise 0
   inputs: TGFBR_stimulus (activates), DNA_damage (activates), ERK (inhibits), p53 (activates), EGFR (activates), FGFR3 (activates), FRS2 (activates), AKT (activates), MSK (activates)
- PTEN: level 1 if p53 = 1; otherwise 0
   inputs: p53 (activates)